# ASS deficiency in urea cycle
KEGG network element N00596, Homo sapiens
Type: Variant

Definition:
NH3 -- CPS1 >> OTC >> ASS1*

Steps:
(1) NH3 (Ammonia) is processed by CPS1, then OTC.
(2) The mutant ASS1* fails to act on the product of OTC.

Variants:
- 445v1 (ASS1*)  ASS deficiency

Metabolites:
- Ammonia (C00014)

Genes:
- CPS1; carbamoyl-phosphate synthase 1 (GeneID 1373)
- OTC; ornithine carbamoyltransferase (GeneID 5009)
- ASS1; argininosuccinate synthase 1 (GeneID 445)

Network maps:
- Urea cycle (nt06010)

Diseases:
- Primary hyperammonemic disorders (Urea cycle disorders) (H01398)
- Citrullinemia (H00185)

References:
- Diez-Fernandez C et al. Kinetic mutations in argininosuccinate synthetase deficiency: characterisation and in vitro correction by substrate supplementation. J Med Genet 53:710-9 (2016) doi:10.1136/jmedgenet-2016-103937
